Regulon: PaaR regulon
Species: Kordia algicida OT-1
Database: RegPrecise 3
Biological process: Phenylacetic acid degradation
Effector: Phenylacetyl-CoA
Regulator family: TetR
Regulator locus tag: KAOT1_20482
Regulog: PaaR - Flavobacteria
Regulator type: Transcription factor
Regulation mode: repressor
Size: 11 genes in 1 operons
Method: comparative genomics reconstruction; positions are relative to the first gene's start codon

Regulated operons:
- paaE-paaA-paaB-paaC-paaD-paaG-KAOT1_20522-paaH-MED134_10421-paaY-paaJ. Site: CAAACTAACAATTGTTAG at -44 (score 6.3). Genes: paaE (KAOT1_20492): Probable phenylacetic acid degradation NADH oxidoreductase paaE (EC 1.-.-.; paaA (KAOT1_20497): Phenylacetate-CoA oxygenase, PaaA subunit; paaB (KAOT1_20502): Phenylacetate-CoA oxygenase, PaaB subunit; paaC (KAOT1_20507): Phenylacetate-CoA oxygenase, PaaC subunit; paaD (KAOT1_20512): Phenylacetate-CoA oxygenase, PaaD subunit; paaG (KAOT1_20517): Enoyl-CoA hydratase (EC 4.2.1.17); KAOT1_20522: hypothetical protein; paaH (KAOT1_20527): 3-hydroxybutyryl-CoA dehydrogenase (EC 1.1.1.157); MED134_10421 (KAOT1_20532): hypothetical protein; paaY (KAOT1_20537): thioesterase superfamily protein; paaJ (KAOT1_20542): Beta-ketoadipyl CoA thiolase (EC 2.3.1.-).
